ModelSEED model template for fungi. Each reaction is followed by the functional roles that bring it into a model.

NADP + Tetrahydropteridine <=> NADPH + H+ + Dihydropteridine (rxn05088; conditional)
  requires: 6,7-dihydropteridine reductase (EC 1.5.1.34)
H2O + O2 + Prenyl-L-cysteine <=> H2O2 + L-Cysteine + Prenal (rxn05089; conditional)
O2 + D-Tryptophan <=> N-Formyl-D-kynurenine (rxn05090; conditional)
  requires: indoleamine 2,3-dioxygenase (EC 1.13.11.52)
NADPH + O2 + H+ + Isoflavone <=> H2O + NADP + 2'-Hydroxyisoflavone (rxn05099; conditional)
S-Adenosyl-L-methionine + 7-Hydroxyisoflavone <=> S-Adenosyl-homocysteine + 7-Methoxyisoflavone (rxn05102; conditional)
4-Aminobutanal <=> H2O + H+ + 1-Pyrroline (rxn05118; conditional)
H2O + 45 UDP-glucose + UDP-N-acetylglucosamine + 45 CDPglycerol + UDP-N-acetyl-D-mannosamine <=> 46 UDP + 45 CMP + 92 H+ + UMP + gtca3-45_BS (rxn05261; gapfilling)
ATP + 2-Inosose <=> ADP + 2 H+ + Glycerone-phosphate + 3-Oxopropanoate (rxn05743; gapfilling)
2-Methylcitrate <=> Methylisocitrate (rxn05745; gapfilling)
H2O + Dinucleotide <=> 2 H+ + 2 Mononucleotide (rxn05763; conditional)
O2 + 4 R'C(R)SH <=> 2 H2O + 2 R'C(R)S-S(R)CR' (rxn05764; conditional)
ATP + Nucleoside phosphate <=> ADP + NDP (rxn05814; conditional)
H2O + Acyl-CoA <=> CoA + Carboxylic acid (rxn05824; conditional)
  requires: acyl-CoA hydrolase (EC 3.1.2.20)
Glycine + Acyl-CoA <=> CoA + H+ + N-Acylglycine (rxn05835; conditional)
ATP + RNA <=> PPi + AMP + RNA(circular) (rxn05841; conditional)
  requires: RNA ligase (ATP) (EC 6.5.1.3)
H2O + Acyl phosphate <=> Phosphate + Carboxylic acid (rxn05854; conditional)
H2O + 5'-Acylphosphoadenosine <=> AMP + Carboxylic acid + H+ (rxn05855; conditional)
H2O + 3-Acylpyruvate <=> Pyruvate + Carboxylic acid (rxn05856; conditional)
H2O + S-Acylglutathione <=> GSH + Carboxylic acid (rxn05858; conditional)
NAD + Secondary alcohol <=> NADH + H+ + Ketone (rxn05872; conditional)
  requires: alcohol dehydrogenase (EC 1.1.1.1)
NADP + 1-Alcohol <=> NADPH + H+ + RCHO (rxn05873; conditional)
  requires: alcohol dehydrogenase (NADP+) (EC 1.1.1.2) OR alcohol dehydrogenase [NAD(P)+] (EC 1.1.1.71)
H2O + Phosphate monoester <=> Phosphate + Alcohol + H+ (rxn05874; conditional)
H2O + Carboxylic ester <=> Carboxylic acid + Alcohol (rxn05878; conditional)
O2 + 1-Alcohol <=> H2O2 + RCHO (rxn05883; conditional)
  requires: alcohol oxidase (EC 1.1.3.13)
H2O + 3-Chloro-D-alanine <=> NH3 + Pyruvate + H+ + Cl- (rxn05922; conditional)
  requires: 3-chloro-D-alanine dehydrochlorinase (EC 4.5.1.2)
H2O + H+ + N-Acyl-L-amino acid <=> Carboxylic acid + L-Amino acid (rxn05953; conditional)
H2O + O2 + N-Methyl-L-amino acid <=> H2O2 + Formaldehyde + L-Amino acid (rxn05954; conditional)
H2O + 4-Chlorobenzoate <=> H+ + Cl- + 4-Hydroxybenzoate (rxn05961; conditional)
  requires: 4-chlorobenzoate dehalogenase (EC 3.8.1.6)
2 H2O + Lecithin <=> 2 Carboxylic acid + Glycerophosphocholine (rxn05962; conditional)
H2O + Lecithin <=> Carboxylic acid + 2-Lysolecithin (rxn05965; conditional)
H2O + Lecithin <=> Carboxylic acid + 3-Lysolecithin (rxn05966; conditional)
H2O + Dolichyl beta-D-mannosyl phosphate <=> D-Mannose + Dolichyl phosphate (rxn05972; gapfilling)
H2O + NAD + 2-Oxoaldehyde <=> NADH + 2 H+ + 2-Oxo acid (rxn05975; conditional)
H2O + NADP + 2-Oxoaldehyde <=> NADPH + 2 H+ + 2-Oxo acid (rxn05976; conditional)
O2 + (S)-2-Hydroxyacid <=> H2O2 + H+ + 2-Oxo acid (rxn05979; conditional)
  requires: (S)-2-hydroxy-acid oxidase (EC 1.1.3.15)
(2R,3S)-2,3-Dimethylmalate <=> Pyruvate + Propionate (rxn05988; gapfilling)
NAD + Acyl-[acyl-carrier protein] <=> NADH + H+ + trans-2,3-Dehydroacyl-[acyl-carrier protein] (rxn05994; conditional)
  requires: enoyl-[acyl-carrier-protein] reductase (NADH) (EC 1.3.1.9)
NADP + Acyl-[acyl-carrier protein] <=> NADPH + H+ + trans-2,3-Dehydroacyl-[acyl-carrier protein] (rxn05995; conditional)
H2O + beta-L-Arabinoside <=> Alcohol + L-Arabinose (rxn06035; conditional)
H2O + O2 + RCH2NH2 <=> NH3 + H2O2 + RCHO (rxn06056; conditional)
  requires: monoamine oxidase (EC 1.4.3.4)
H2O + Anilide <=> Carboxylic acid + Aniline (rxn06058; conditional)
H2O + O-Acylcarnitine <=> Carboxylic acid + Carnitine (rxn06062; conditional)
H2O + NAD + Long-chain aldehyde <=> NADH + H+ + Long-chain carboxylate (rxn06082; conditional)
H2O + Steryl ester <=> Carboxylic acid + Sterol (rxn06099; conditional)
H2O + 2 H+ + N-Carbamoyl-D-amino acid <=> CO2 + NH3 + D-Amino acid (rxn06123; conditional)
  requires: N-carbamoyl-D-amino-acid hydrolase (EC 3.5.1.77)
H2O + 3'-Phosphopolynucleotide <=> Phosphate + Polynucleotide (rxn06142; conditional)
H2O + 5'-Phosphopolynucleotide <=> Phosphate + Polynucleotide (rxn06143; conditional)
O2 + Secondary alcohol <=> H2O2 + Ketone (rxn06147; conditional)
  requires: secondary-alcohol oxidase (EC 1.1.3.18)
2 NADPH + 2 O2 + 2 H+ + Naringenin <=> 2 H2O + 2 NADP + Dihydrotricetin (rxn06166; conditional)
H2O + 2-Deoxy-alpha-D-glucoside <=> Alcohol + 2-Deoxy-D-glucose (rxn06184; conditional)
H2O + L-2-Amino-4-chloropent-4-enoate <=> NH3 + H+ + Cl- + Oxopent-4-enoate (rxn06188; conditional)
  requires: L-2-amino-4-chloropent-4-enoate dehydrochlorinase (EC 4.5.1.4)
H2O + Protein glutamine <=> NH3 + Protein glutamate (rxn06194; conditional)
ATP + Protein histidine <=> ADP + H+ + Protein N-pros-phosphohistidine (rxn06197; conditional)
ATP + Protein histidine <=> ADP + H+ + Protein N-tele-phosphohistidine (rxn06198; conditional)
S-Adenosyl-L-methionine + Protein histidine <=> S-Adenosyl-homocysteine + H+ + Protein Ntau-methyl-L-histidine (rxn06199; conditional)
N-Acyl-D-glucosamine <=> N-Acyl-D-mannosamine (rxn06208; conditional)
UDP-N-acetylglucosamine + 1-Phosphatidyl-myo-inositol <=> UDP + H+ + N-Acetyl-D-glucosaminylphosphatidylinositol (rxn06209; conditional)
  requires: phosphatidylinositol N-acetylglucosaminyltransferase (EC 2.4.1.198)
ATP + 2-Glyceride <=> ADP + H+ + 2-Acyl-sn-glycerol 3-phosphate (rxn06234; conditional)
  requires: acylglycerol kinase (EC 2.7.1.94)
Phosphate + N-Acylneuraminate 9-phosphate <=> H2O + Phosphoenolpyruvate + N-Acyl-D-mannosamine 6-phosphate (rxn06239; conditional)
UDP-N-acetylglucosamine + beta-D-Galactosyl-1,4-N-acetyl-D-glucosaminyl-R <=> UDP + H+ + N-Acetyl-beta-D-glucosaminyl-1,3-beta-D-galactosyl-1,4-N-acetyl-D- glucosaminyl-R (rxn06242; conditional)
UDP-N-acetylglucosamine + beta-D-Galactosyl-1,4-N-acetyl-D-glucosaminyl-R <=> UDP + H+ + N-Acetyl-beta-D-glucosaminyl-1,6-beta-D-galactosyl-1,4-N-acetyl-D- glucosaminyl-R (rxn06243; conditional)
  requires: N-acetyllactosaminide beta-1,6-N-acetylglucosaminyl-transferase (EC 2.4.1.150)
S-Adenosyl-L-methionine + Amine <=> S-Adenosyl-homocysteine + Methylated amine (rxn06248; conditional)
  requires: amine N-methyltransferase (EC 2.1.1.49)
NAD + Alditol <=> NADH + H+ + Aldose (rxn06252; conditional)
  requires: aldehyde reductase (EC 1.1.1.21)
NADP + Alditol <=> NADPH + H+ + Aldose (rxn06253; conditional)
  requires: aldehyde reductase (EC 1.1.1.21)
NADH + O2 + H+ + Alkene <=> H2O + NAD + Epoxide (rxn06255; conditional)
Monocarboxylic acid amide <=> H2O + R-CN (rxn06258; conditional)
NAD + D-Aldose <=> NADH + H+ + Gluconolactone (rxn06263; conditional)
  requires: aldose 1-dehydrogenase (EC 1.1.1.121)
Rhodopsin <=> Bathorhodopsin (rxn06276; gapfilling)
H2O + NADP + (-)-Medicarpin <=> NADPH + H+ + Vestitone (rxn06278; conditional)
  requires: pterocarpin synthase (EC 1.1.1.246)
H2O + S-Alkyl-L-cysteine <=> NH3 + Pyruvate + Alkyl thiol (rxn06282; conditional)
  requires: S-alkylcysteine lyase (EC 4.4.1.6)
DNA 4,6-diamino-5-formamidopyrimidine <=> H2O + H+ + DNA adenine (rxn06284; conditional)
ATP + Tropomyosin <=> ADP + H+ + O-Phosphotropomyosin (rxn06290; conditional)
S-Adenosyl-L-methionine + DNA cytosine <=> S-Adenosyl-homocysteine + H+ + DNA N4-methylcytosine (rxn06293; conditional)
H2O + Monoterpenyl diphosphate <=> PPi + H+ + Monoterpenol (rxn06295; conditional)
S-Adenosyl-L-methionine + tRNA uridine <=> H+ + 5-Methylthioadenosine + tRNA 3-(3-amino-3-carboxypropyl)-uridine (rxn06297; conditional)
tRNA uridine <=> tRNA pseudouridine (rxn06298; conditional)
S-Adenosyl-L-methionine + Nocardicin E <=> H+ + 5-Methylthioadenosine + Isonocardicin A (rxn06304; conditional)
H2O + Plasmenylcholine <=> 1-Alkenylglycerophosphocholine + Alkanate (rxn06312; gapfilling)
2 NADPH + 2 O2 + 2 H+ + Aromadendrin <=> 2 H2O + 2 NADP + Ampelopsin (rxn06317; conditional)
ADP + beta-L-Aldose 1-phosphate <=> Phosphate + ADP-aldose (rxn06322; conditional)
H2O + alpha-L-Fucoside <=> Alcohol + L-Fucose (rxn06328; conditional)
UDP-glucose + H+ + Polyprenyl phosphate <=> UDP + Polyprenylphosphate-glucose (rxn06338; conditional)
NADP + 11beta-Hydroxysteroid <=> NADPH + H+ + 11-Oxosteroid (rxn06341; conditional)
  requires: 11beta-hydroxysteroid dehydrogenase (EC 1.1.1.146)
(R)-3-Hydroxyacyl-CoA <=> H2O + cis-2,3-Dehydroacyl-CoA (rxn06347; conditional)
H2O + 6-Phospho-beta-D-galactoside <=> Alcohol + 6-Phospho-D-galactose (rxn06349; conditional)
UDP-xylose + Flavonol 3-O-D-glycoside <=> UDP + H+ + Flavonol 3-O-D-xylosylglycoside (rxn06353; conditional)
ATP + beta-Adrenergic receptor <=> ADP + H+ + Phospho-beta-adrenergic receptor (rxn06357; conditional)
S-Adenosyl-L-methionine + Phospholipid olefinic fatty acid <=> S-Adenosyl-homocysteine + H+ + Phospholipid methylene fatty acid (rxn06372; conditional)
S-Adenosyl-L-methionine + Phospholipid olefinic fatty acid <=> S-Adenosyl-homocysteine + H+ + Phospholipid cyclopropane fatty acid (rxn06373; conditional)
UDP-N-acetylglucosamine + N-Acetyl-D-galactosaminyl-R <=> UDP + H+ + N-Acetyl-beta-D-glucosaminyl-1,3-N-acetyl-D-galactosaminyl-R (rxn06396; conditional)
H2O + H+ + S-Aryl-L-cysteine <=> NH3 + Pyruvate + RSH (rxn06404; conditional)
NADP + R-CHOH-R' <=> NADPH + H+ + R-CO-R' (rxn06412; conditional)
  requires: carbonyl reductase (NADPH) (EC 1.1.1.184)
NAD + L-Glycol <=> NADH + H+ + 2-Hydroxycarbonyl compound (rxn06416; conditional)
  requires: L-glycol dehydrogenase (EC 1.1.1.185)
NADP + L-Glycol <=> NADPH + H+ + 2-Hydroxycarbonyl compound (rxn06417; conditional)
  requires: L-glycol dehydrogenase (EC 1.1.1.185)
ATP + NH3 + Diphthine <=> ADP + Phosphate + H+ + Diphthamide (rxn06425; conditional)
UDP-glucose + Glycogenin <=> UDP + H+ + alpha-D-Glucosylglycogenin (rxn06453; conditional)
PPi + Nebularine <=> Phosphate + H+ + Purine mononucleotide (rxn06458; conditional)
H2O + 1,4-Lactone <=> H+ + 4-Hydroxyacid (rxn06461; conditional)
S-Adenosyl-L-methionine + Desmosterol <=> S-Adenosyl-homocysteine + H+ + 24-Methylenecholesterol (rxn06465; gapfilling)
H+ + Protoaphin aglucone <=> H2O + Xanthoaphin (rxn06468; conditional)
S-Adenosyl-L-methionine + m7G(5')pppAm <=> S-Adenosyl-homocysteine + H+ + m7G(5')pppm6Am (mRNA containing an N6,2'-O-dimethyladenosine cap) (rxn06484; conditional)
Base Q + tRNA guanine <=> Guanine + tRNA queuine (rxn06485; conditional)
UDP-glucose + Anthocyanidin <=> UDP + H+ + Anthocyanidin-3-O-D-glucoside (rxn06487; conditional)
H2O + Deoxylimonate <=> H+ + Deoxylimononic acid D-ring-lactone (rxn06488; conditional)
H2O + Monoamide of a dicarboxylic acid <=> NH3 + Dicarboxylate (rxn06489; conditional)
ATP + 5'-Dephospho-DNA <=> ADP + 5'-Phospho-DNA (rxn06503; conditional)
CPD-8528 <=> Glyoxalate + Peptidyl amide (rxn06514; conditional)
S-Alkyl-L-cysteine S-oxide <=> Dehydroalanine + Alkyl sulfenate (rxn06517; conditional)
H2O + H+ + Monocarboxylic acid amide <=> NH3 + Carboxylic acid (rxn06522; conditional)
O2 + L-Ascorbate + H+ + Peptidylglycine <=> H2O + Dehydroascorbate + Peptidyl(2-hydroxyglycine) (rxn06524; conditional)
NAD + Protein dithiol <=> NADH + H+ + Protein disulfide (rxn06525; conditional)
S-Adenosyl-L-methionine + Histone-L-lysine <=> S-Adenosyl-homocysteine + H+ + Histone N6-methyl-L-lysine (rxn06537; conditional)
ATP + O-Alkylglycerone <=> ADP + H+ + O-Alkylglycerone phosphate (rxn06539; conditional)
GSH + [Glu(-Cys)]n-Gly <=> Glycine + [Glu(-Cys)]n+1-Gly (rxn06540; conditional)
Alkylamine + Protein glutamine <=> NH3 + Protein N5-alkylglutamine (rxn06546; conditional)
H2O + [Pyruvate kinase] phosphate <=> Phosphate + H+ + [Pyruvate kinase] (rxn06550; conditional)
D-Glutamine + D-Glutamyl-peptide <=> NH3 + H+ + 5-Glutamyl-D-glutamyl-peptide (rxn06555; gapfilling)
ATP + Myosin heavy chain <=> ADP + H+ + Myosin heavy-chain phosphate (rxn06560; conditional)
O2 + Peptide tryptophan <=> Peptide formylkynurenine (rxn06561; conditional)
  requires: peptide-tryptophan 2,3-dioxygenase (EC 1.13.11.26)
UDP-glucose + (Glycerophosphate)n <=> UDP + alpha-D-Glucosylpoly(glycerol phosphate) (rxn06565; conditional)
H2O + 1-Alkyl-2-acetyl-sn-glycerol <=> Acetate + H+ + 1-Alkyl-sn-glycerol (rxn06567; conditional)
S-Adenosyl-L-methionine + Calmodulin L-lysine <=> S-Adenosyl-homocysteine + H+ + Calmodulin N6-methyl-L-lysine (rxn06570; conditional)
H2O + N5-Acyl-L-ornithine ester <=> Alcohol + H+ + N5-Acyl-L-ornithine (rxn06573; conditional)
UDP-glucose + N6-Alkylaminopurine <=> UDP + H+ + N6-Alkylaminopurine-7-beta-D-glucoside (rxn06574; conditional)
GDP-mannose + tRNA(Asp)-queuosine <=> GDP + H+ + tRNA(Asp)-O-5''-beta-D-mannosylqueuosine (rxn06582; conditional)
H2O + S-(2-Hydroxyacyl)glutathione <=> GSH + 2-Hydroxy carboxylate (rxn06584; conditional)
S-Adenosyl-L-methionine + Cytochrome c L-lysine <=> S-Adenosyl-homocysteine + H+ + Cytochrome c N6-methyl-L-lysine (rxn06602; conditional)
ATP + CoA + alpha,omega-Dicarboxylic acid <=> PPi + AMP + omega-Carboxyacyl-CoA (rxn06607; conditional)
S-Adenosyl-L-methionine + Protein L-isoaspartate <=> S-Adenosyl-homocysteine + Protein L-isoaspartate methyl ester (rxn06614; conditional)
H2O + alpha-Amino acid ester <=> Alcohol + H+ + alpha-Amino acid (rxn06615; conditional)
Protein asparagine + Oligosaccharide-PP-Dol <=> Dolichyl diphosphate + Glycoprotein with the oligosaccharide chain attached by N-glycosyl linkage to protein L-asparagine (rxn06620; conditional)
Lipoamide + 3MOP <=> CO2 + S-(2-Methylbutanoyl)-dihydrolipoamide-E (rxn06621; conditional)
H2O + N-Substituted aminoacyl-tRNA <=> H+ + tRNA + N-Substituted amino acid (rxn06624; conditional)
H2O + O2 + Peptidyl-L-lysyl-peptide <=> NH3 + H2O2 + Peptidyl-allysyl-peptide (rxn06625; conditional)
  requires: protein-lysine 6-oxidase (EC 1.4.3.13)
ATP + H+ + Deoxynucleoside phosphate <=> ADP + Deoxynucleoside diphosphate (rxn06630; conditional)
Peptidylproline (omega=180) <=> Peptidylproline (omega=0) (rxn06633; conditional)
  requires: peptidylprolyl isomerase (EC 5.2.1.8)
ATP + RNA 3'-terminal-phosphate <=> PPi + AMP + RNA terminal-2',3'-cyclic-phosphate (rxn06634; conditional)
  requires: RNA-3'-phosphate cyclase (EC 6.5.1.4)
PPi + Microsomal-membrane protein <=> Phosphate + H+ + O-Phospho-microsomal-membrane protein (rxn06645; conditional)
Protein L-cysteine + DNA containing 6-O-methylguanine <=> Protein S-methyl-L-cysteine + DNA containing guanine (rxn06647; conditional)
H2O + alpha-N-Peptidyl-L-glutamine <=> NH3 + alpha-N-Peptidyl-L-glutamate (rxn06658; conditional)
2 H2O + 4 ATP + Citrate + 2 N6-Acetyl-N6-hydroxylysine <=> 4 ADP + 4 Phosphate + 4 H+ + Aerobactin (rxn06661; conditional)
H2O + 1-Alkyl-sn-glycero-3-phosphoethanolamine <=> H+ + Aminoethanol + 1-Alkyl-sn-glycero-3-phosphate (rxn06665; conditional)
ATP + [Isocitrate dehydrogenase (NADP+)] <=> ADP + H+ + [Isocitrate dehydrogenase (NADP+)] phosphate (rxn06680; conditional)
ATP + Low-density lipoprotein L-serine <=> ADP + H+ + Low-density lipoprotein O-phospho-L-serine (rxn06681; conditional)
UDP-N-acetylglucosamine + N-Acetyl-D-glucosaminyldiphosphodolichol <=> UDP + H+ + Chitobiosyldiphosphodolichol (rxn06709; conditional)
H2O + Protein alpha-D-glucosyl-1,2-beta-D-galactosyl-L-hydroxylysine <=> D-Glucose + Protein beta-D-galactosyl-L-hydroxylysine (rxn06713; conditional)
  requires: protein-glucosylgalactosylhydroxylysine glucosidase (EC 3.2.1.107)
Lecithin + Retinol-(cellular-retinol-binding-protein) <=> 3-Lysolecithin + Retinyl-ester-(cellular-retinol-binding-protein) (rxn06717; conditional)
NADPH + O2 + MPTP <=> H2O + NADP + 1-Methyl-4-phenyl-1,2,3,6-tetrahydropyridine N-oxide (rxn06719; conditional)
UDP-N-acetylglucosamine + beta-D-Galactosyl-1,3-N-acetyl-D-galactosaminyl-R <=> UDP + H+ + beta-D-Galactosyl-1,3-(N-acetyl-beta-D-glucosaminyl-1,6)-N-acetyl-D- galactosaminyl-R (rxn06731; conditional)
CDP-abequose + D-Mannosyl-L-rhamnosyl-D-galactose-1-diphospholipid <=> H+ + CDP + D-Abequosyl-D-mannosyl-rhamnosyl-D-galactose-1-diphospholipid (rxn06733; conditional)
Phosphatidylglycerol + Aminoacyl-tRNA <=> tRNA + Aminoacyl-phosphatidylglycerol (rxn06763; gapfilling)
Peptidyl-tRNA + Aminoacyl-tRNA <=> H+ + tRNA + Peptidyl-aminoacyl-tRNA (rxn06764; conditional)
S-Adenosyl-L-methionine + [Cytochrome c] methionine <=> S-Adenosyl-homocysteine + [Cytochrome c] S-methylmethionine (rxn06769; conditional)
S-Adenosyl-L-methionine + Histone-arginine <=> S-Adenosyl-homocysteine + H+ + Histone-N(omega)-methylarginine (rxn06770; conditional)
S-Adenosyl-L-methionine + [Myelin basic protein]-arginine <=> S-Adenosyl-homocysteine + H+ + [Myelin basic protein]-N(omega)-methylarginine (rxn06771; conditional)
1-Radyl-2-lyso-sn-glycero-3-phosphoethanolamine + 1-Radyl-2-acyl-sn-glycero-3-phosphocholine <=> 1-Alkyl-sn-glycero-3-phosphocholine + 1-Alkyl-2-acylglycerophosphoethanolamine (rxn06772; conditional)
2-Acetyl-1-alkyl-sn-glycero-3-phosphocholine + 1-Radyl-2-acyl-sn-glycero-3-phospholipid <=> 1-Alkyl-sn-glycero-3-phosphocholine + 1-Radyl-2-acetyl-sn-glycero-3-phospholipid (rxn06773; conditional)
(2S)-2-Methylacyl-CoA <=> (2R)-2-Methylacyl-CoA (rxn06774; conditional)
Se-Methylselenocysteine + (5-L-Glutamyl)-peptide <=> 5-L-Glutamyl-Se-methylselenocysteine + Peptide (rxn06817; conditional)
Undecaprenyl-diphospho-N-acetylmuramoyl-(N-acetylglucosamine)-L-alanyl-D-glutaminyl-L-lysyl-D-alanyl-D-alanine + 5 Glycyl-tRNA(Gly) <=> 5 H+ + Undecaprenyl-diphospho-N-acetylmuramoyl-(N-acetylglucosamine)-L- alanyl-D-glutaminyl-L-lysyl-(glycyl)5-D-alanyl-D-alanine + 5 tRNA(Gly) (rxn06836; gapfilling)
Undecaprenyl-diphospho-N-acetylmuramoyl-(N-acetylglucosamine)-L-alanyl-D-isoglutaminyl-L-lysyl-D-alanyl-D-alanine + 5 Glycyl-tRNA(Gly) <=> 5 H+ + Undecaprenyl-diphospho-N-acetylmuramoyl-(N-acetylglucosamine)-L- alanyl-D-isoglutaminyl-L-lysyl-(glycyl)5-D-alanyl-D-alanine + 5 tRNA(Gly) (rxn06837; gapfilling)
Undecaprenyl-diphospho-N-acetylmuramoyl-(N-acetylglucosamine)-L-alanyl-D-glutaminyl-meso-2,6-diaminopimeloyl-D-alanyl-D-alanine + 5 Glycyl-tRNA(Gly) <=> 5 H+ + Undecaprenyl-diphospho-N-acetylmuramoyl-(N-acetylglucosamine)-L- alanyl-D-glutaminyl-meso-2,6-diaminopimeloyl-(glycyl)5-D-alanyl-D- alanine + 5 tRNA(Gly) (rxn06838; gapfilling)
UDP + H+ + TGDG <=> UDP-galactose + DGDG (rxn06849; gapfilling)
UDP + H+ + Gal-alpha1->3(Fuc-alpha1->2)Gal-beta1->3GlcNAc-beta1->3LacCer <=> UDP-galactose + Fuc-alpha1->2Gal-beta1->3GlcNAc-beta1->3Gal-beta1->4Glc-beta1-1'Cer (rxn06856; gapfilling)
UDP-glucose + 1,2-Diacyl-3-O-(alpha-D-glucopyranosyl)-sn-glycerol <=> UDP + H+ + Glcalpha1->2Glcalpha1->3acyl2Gro (rxn06869; conditional)
Protein serine <=> [Protein]-D-serine (rxn06870; conditional)
S-Adenosyl-L-methionine + [Ribulose-1,5-bisphosphate-carboxylase]-lysine <=> S-Adenosyl-homocysteine + H+ + [Ribulose-1,5-bisphosphate-carboxylase]-N6-methyl-L-lysine (rxn06871; conditional)
UDP-glucose + cis-p-Coumarate <=> UDP + H+ + 4'-O-beta-D-Glucosyl-cis-p-coumarate (rxn06897; conditional)
3-Chloro-cis,cis-muconate <=> Cl- + 4-Carboxymethylenebut-2-en-4-olide (rxn06910; conditional)
O2 + 2 Ethylenzene <=> 2 (S)-1-Phenylethanol (rxn06913; gapfilling)
H+ + Isopentenyldiphosphate + trans,trans,cis-Geranylgeranyl diphosphate <=> PPi + Dehydrodolichol diphosphate (rxn06932; gapfilling)
H2O + Formyl-L-methionyl peptide <=> Formate + Methionyl peptide (rxn06947; conditional)
H2O + 2 H+ + N-Carbamoyl-L-amino acid <=> CO2 + NH3 + L-Amino acid (rxn06968; conditional)
2 H2O + 3-(Acyloxy)acyl group of bacterial toxin <=> 2 Carboxylic acid + 3-Hydroxyacyl group of bacterial toxin (rxn06969; conditional)
2-C-methyl-D-erythritol2-4-cyclodiphosphate + Protein dithiol <=> H2O + H+ + 1-Hydroxy-2-methyl-2-butenyl 4-diphosphate + Protein disulfide (rxn06991; gapfilling)
H2O + H+ + Amidines <=> NH3 + Amide (rxn07059; gapfilling)
2 NADPH + 2 O2 + 2 H+ + Luteolin <=> 2 H2O + 2 NADP + Myricetin (rxn07115; conditional)
2 NADPH + 2 O2 + 2 H+ + Apigenin <=> 2 H2O + 2 NADP + Tricetin (rxn07116; conditional)
NADH + H+ + 3,5,7,9,11,13,15-Heptaoxo-hexadecanoyl-[acp] <=> NAD + 3,5,7,11,13,15-Heptaoxo-9-hydroxy-hexadecanoyl-[acp] (rxn07128; gapfilling)
NADH + H+ + 3,5,7,9,11,13,15-Heptaoxo-heptadecanoyl-[acp] <=> NAD + 3,5,7,11,13,15-Heptaoxo-9-hydroxy-heptadecanoyl-[acp] (rxn07129; gapfilling)
NADH + H+ + 3,5,7,9,11,13,15-Heptaoxo-octadecanoyl-[acp] <=> NAD + 3,5,7,11,13,15-Heptaoxo-9-hydroxy-octadecanoyl-[acp] (rxn07130; gapfilling)
NADH + H+ + 3,5,7,9,11,13,15,17,19-Nonaoxo-eicosanoyl-[acp] <=> NAD + 9-Hydroxy-3,5,7,11,13,15,17,19-nonaoxo-eicosanoyl-[acp] (rxn07136; gapfilling)
NADH + H+ + 3,5,7,9,11,13,15,17,19-Nonaoxo-henicosanoyl-[acp] <=> NAD + 9-Hydroxy-3,5,7,11,13,15,17,19-nonaoxo-henicosanoyl-[acp] (rxn07137; gapfilling)
NADH + H+ + 3,5,7,9,11,13,15,17,19-Nonaoxo-docosanoyl-[acp] <=> NAD + 9-Hydroxy-3,5,7,11,13,15,17,19-nonaoxo-docosanoyl-[acp] (rxn07138; gapfilling)
S-Adenosyl-L-methionine + Pyrrole-2-carboxyl-[pcp] <=> S-Adenosyl-homocysteine + H+ + 5-Methyl-pyrrole-2-carboxyl-[pcp] (rxn07153; gapfilling)
S-Adenosyl-L-methionine + beta-Keto-L-tyrosyl-[pcp] <=> S-Adenosyl-homocysteine + H+ + 3-Methyl-beta-keto-L-tyrosyl-[pcp] (rxn07157; gapfilling)
H2O + 1-Phosphatidyl-1D-myo-inositol 3,4-bisphosphate <=> Phosphate + Phosphatidylinositol 4-phosphate (rxn07174; conditional)
S-Adenosyl-L-methionine + [Cytochrome c]-arginine <=> S-Adenosyl-homocysteine + H+ + [Cytochrome c]-N(omega)-methylarginine (rxn07215; conditional)
UDP-N-acetylglucosamine + 6-(alpha-D-Mannosyl)-beta-D-mannosyl-R <=> UDP + H+ + 6-(2-[N-Acetyl-beta-D-glucosaminyl]-alpha-D-mannosyl)-beta-D- mannosyl-R (rxn07222; conditional)
UDP-N-acetylglucosamine + beta-D-Mannosyl-R <=> UDP + H+ + 4-(N-Acetyl-beta-D-glucosaminyl)-beta-D-mannosyl-R (rxn07223; conditional)
UDP-N-acetylglucosamine + beta-D-Glucuronosyl-(1->4)-N-acetyl-alpha-D-glucosaminylproteoglycan <=> UDP + H+ + N-Acetyl-alpha-D-glucosaminyl-(1->4)-beta-D-glucuronosyl-(1->4)-N- acetyl-alpha-D-glucosaminylproteoglycan (rxn07239; conditional)
NADPH + O2 + H+ + Glyceocarpin <=> 2 H2O + NADP + Glyceollin (rxn07250; conditional)
NADH + H+ + Chinone <=> NAD + Quinol (rxn07251; conditional)
H+ + Chinone + Reduced nicotinamide riboside <=> Quinol + N-Ribosylnicotinamide (rxn07252; conditional)
  requires: ribosyldihydronicotinamide dehydrogenase (quinone) (EC 1.10.99.2)
H2O + 17-O-Acetylajmaline <=> Acetate + H+ + Ajmaline (rxn07344; conditional)
H2O + (9S,10S)-10-Hydroxy-9-(phosphonooxy)octadecanoate <=> Phosphate + (9S,10S)-9,10-Dihydroxyoctadecanoate (rxn07413; conditional)
H2O + Protein-Nomega-(ADP-D-ribosyl)-L-arginine <=> ADPribose + L-Arginyl-protein (rxn07443; conditional)
H2O + cis-Stilbene oxide <=> (+)-(1R,2R)-1,2-Diphenylethane-1,2-diol (rxn07444; conditional)
  requires: microsomal epoxide hydrolase (EC 3.3.2.9)
Aliphatic aldoxime <=> H2O + Aliphatic nitrile (rxn07453; gapfilling)
H2O + Undecaprenyl phosphate alpha-L-Ara4FN <=> Formate + Undecaprenyl phosphate alpha-L-Ara4N (rxn07477; conditional)
2 NADPH + O2 + 3 H+ + 7,4'-Dihydroxyflavone <=> H2O + 2 NADP + 2,7,4'-Trihydroxyisoflavanone (rxn07528; conditional)
13(S)-HPOT <=> H2O + Etherolenic acid (rxn07661; gapfilling)
O2 + Eriodictyol chalcone <=> H2O + Bracteatin (rxn07795; conditional)
Naringin chalcone <=> Naringin (rxn07814; gapfilling)
H2O + trans-Zeatin riboside diphosphate <=> Phosphate + H+ + trans-Zeatin riboside monoiphosphate (rxn07853; gapfilling)
NADH + H+ + 2-Dehydro-D-gluconate <=> NAD + GLCN (rxn07967; gapfilling)
H2O + 4-Amino-2-methyl-5-diphosphomethylpyrimidine <=> Phosphate + H+ + 4-Amino-5-phosphomethyl-2-methylpyrimidine (rxn07971; gapfilling)
NADPH + Acetoacetyl-ACP <=> NADP + (R)-3-Hydroxyacyl-[acyl-carrier protein] (rxn07994; gapfilling)
H2O + 5'-Deoxyadenosine <=> Adenine + 5'-deoxyribose (rxn08013; gapfilling)
Undecaprenyl diphospho N-acetyl-glucosamine + UDP-N-acetyl-D-mannosaminouronate <=> UDP + H+ + Undecaprenyl-diphospho-N-acetylglucosamine-N-acetylmannosaminuronate (rxn08045; gapfilling)
H2O + NADP + Propanal <=> NADPH + 2 H+ + Propionate (rxn08110; gapfilling)
H2O + NAD + Butanal <=> NADH + 2 H+ + Butyrate (rxn08111; gapfilling)
2 H2O + 2 H+ + Allantoate <=> CO2 + 2 NH3 + Ureidoglycolate (rxn08114; gapfilling)
NADH + H+ + Acetol <=> NAD + (R)-1,2-Propanediol (rxn08122; gapfilling)
S-Adenosyl-L-methionine + 2-Demethylmenaquinol 8 <=> S-Adenosyl-homocysteine + H+ + Menaquinol 8 (rxn08130; gapfilling)
H2O + NAD + AIR <=> NADH + 2 Formate + 4 H+ + 4-Amino-5-phosphomethyl-2-methylpyrimidine (rxn08131; gapfilling)
H2O + L-Prolinylglycine <=> Glycine + 2 H+ + L-Proline (rxn08133; gapfilling)
H2O + Bis(5'-adenosyl) pentaphosphate <=> ATP + ADP + 2 H+ (rxn08137; conditional)
2 GSH + H+ + Arsenate <=> H2O + Oxidized glutathione + Arsenite (rxn08171; gapfilling)
NADP + L-Allothreonine <=> NADPH + H+ + L-2-Amino-acetoacetate (rxn08172; gapfilling)
ATP + H+ + Cbl <=> Calomide + Triphosphate (rxn08194; conditional)
ATP + CoA + D-Carnitine <=> ADP + Phosphate + D-carnitinyl-CoA (rxn08260; gapfilling)
4-5-dihydroxy-2-3-pentanedione <=> H2O + H+ + 4-hydroxy-5-methyl-3-2H-furanone (rxn08340; gapfilling)
7,8-Dihydroneopterin 3'-triphosphate <=> dihydromonapterin-triphosphate (rxn08341; gapfilling)
H2O + O2 + 2,3-diketo5-methylthio-1-phosphopentane <=> Phosphate + Formate + 2 H+ + 4-methylthio 2-oxobutyrate (rxn08348; gapfilling)
3 H2O + 2 NAD + 2,3-diketo5-methylthio-1-phosphopentane <=> 2 NADH + Phosphate + Formate + 4 H+ + 4-methylthio 2-oxobutyrate (rxn08349; gapfilling)
NADP + D-Serine <=> NADPH + H+ + 2-Aminomalonate semialdehyde (rxn08371; gapfilling)
NADH + H+ + (2E)-Hexadecenoyl-[acp] <=> NAD + Palmitoyl-ACP (rxn08392; gapfilling)
NADPH + H+ + (2E)-Hexadecenoyl-[acp] <=> NADP + Palmitoyl-ACP (rxn08393; gapfilling)
(S)-3-Hydroxyoctadecanoyl-CoA <=> H2O + (2E)-Octadecenoyl-CoA (rxn08413; gapfilling)
ferric 2,3-dihydroxybenzoylserine <=> Fe+3 + 2,3-dihydroxybenzoylserine (rxn08480; gapfilling)
Formate + H+ <=> CO2 + H2 (rxn08518; gapfilling)
psicoselysine <=> fructoselysine (rxn08531; gapfilling)
NAD + L-Galactonate <=> NADH + H+ + D-Tagaturonate (rxn08575; gapfilling)
beta D-Galactose <=> Galactose (rxn08582; gapfilling)
GDP-4-dehydro-D-rhamnose <=> GDP-4-oxo-L-fucose (rxn08597; gapfilling)
ATP + GDP <=> AMP + Guanosine 3',5'-bis(diphosphate) (rxn08598; gapfilling)
H2O + GDP-mannose <=> GDP + H+ + D-Mannose (rxn08599; gapfilling)
H2O + Glycerophosphoserine <=> L-Serine + H+ + Glycerol-3-phosphate (rxn08668; gapfilling)
H2O + GTP + H+ <=> NH3 + XTP (rxn08679; gapfilling)
NAD + (S)-3-Hydroxyoctadecanoyl-CoA <=> NADH + H+ + 3-Oxostearoyl-CoA (rxn08700; gapfilling)
NADPH + H+ + 2-Aceto-2-hydroxybutanoate <=> NADP + 2,3-Dihydroxy-3-methylvalerate (rxn08764; gapfilling)
H+ + Palmitate + core oligosaccharide lipid A <=> H2O + hepta-acylated core oligosaccharide lipid A (rxn08789; gapfilling)
3 H+ + Palmitate + kdo2-lipid a <=> H2O + hepta-acylated KDO(2)-lipid (A) (rxn08790; gapfilling)
H2O + 2(alpha-D-Mannosyl-6-phosphate)-D-glycerate <=> Glycerate + D-mannose-6-phosphate (rxn08884; conditional)
  requires: mannosylglycerate hydrolase (EC 3.2.1.170)
two linked disacharide pentapeptide murein units (uncrosslinked, middle of chain) <=> H2O + D-Alanine + two disacharide linked murein units, pentapeptide crosslinked tetrapeptide (A2pm->D-ala) (middle of chain) (rxn08887; gapfilling)
two linked disacharide pentapeptide murein units (uncrosslinked, middle of chain) <=> H2O + Ala-Ala + two disacharide linked murein units, pentapeptide corsslinked tripeptide (A2pm->A2pm) (middle of chain) (rxn08888; gapfilling)
three linked disacharide pentapeptide murein units (uncrosslinked, middle of chain) <=> 2 D-Alanine + three disacharide linked murein units (pentapeptide crosslinked tetrapeptide (A2pm->D-ala) tetrapeptide corsslinked tetrapeptide (A2pm->D-ala)) (middle of chain) (rxn08889; gapfilling)
H2O + two linked disacharide pentapeptide murein units (uncrosslinked, middle of chain) <=> D-Alanine + two linked disacharide pentapeptide and tetrapeptide murein units (uncrosslinked, middle of chain) (rxn08892; gapfilling)
H2O + two linked disacharide pentapeptide murein units (uncrosslinked, middle of chain) <=> Ala-Ala + two linked disacharide pentapeptide and tripeptide murein units (uncrosslinked, middle of chain) (rxn08928; gapfilling)
H2O + O2 + N-Methyltryptophan <=> H2O2 + Formaldehyde + L-Tryptophan (rxn08965; gapfilling)
H2O + 2-Acetamido-5-oxopentanoate <=> Acetate + L-Glutamate5-semialdehyde (rxn08968; gapfilling)
H2O + XTP <=> Phosphate + H+ + XDP (rxn09012; gapfilling)
H2O + TTP <=> PPi + H+ + dTMP (rxn09014; gapfilling)
0.5 O2 + 2-Octaprenyl-6-methoxyphenol <=> 2-Octaprenyl-6-methoxy-1,4-benzoquinol (rxn09042; gapfilling)
3 H2O + 2 ATP + NAD + 2-Octaprenyl-6-methoxyphenol <=> NADH + 2 ADP + 2 Phosphate + 3 H+ + 2-Octaprenyl-6-methoxy-1,4-benzoquinol (rxn09043; gapfilling)
0.5 O2 + 2-Octaprenylphenol <=> 2-Octaprenyl-6-hydroxyphenol (rxn09044; gapfilling)
3 H2O + 2 ATP + NAD + 2-Octaprenylphenol <=> NADH + 2 ADP + 2 Phosphate + 3 H+ + 2-Octaprenyl-6-hydroxyphenol (rxn09045; gapfilling)
ATP + Phosphate <=> ADP + PPi (rxn09176; gapfilling)
H2O + Phosphonate <=> Phosphate + H+ + H2 (rxn09184; gapfilling)
3 H+ + dTDP-rhamnose + kdo-phospho-heptosyl-phospho-heptosyl-heptosyl-kdo2-lipidA <=> dTDP + inner core oligosaccharide lipid A (rxn09225; conditional)
(2E)-Decenoyl-[acp] <=> cis-dec-3-enoyl-[acyl-carrier protein] (rxn09280; gapfilling)
ATP + Dephospho-CoA <=> Adenine + 2'-(5''-triphosphoribosyl)-3'-dephospho-CoA (rxn09320; conditional)
H2O + Phosphotyrosine <=> Phosphate + L-Tyrosine (rxn09336; gapfilling)
H2O + UDP-N-acetylglucosamine <=> 2 H+ + UMP + N-Acetyl-D-glucosamine1-phosphate (rxn09341; gapfilling)
2 H2O + O2 + Urate <=> CO2 + H2O2 + Allantoin (rxn09370; gapfilling)
NAD + D-Gulitol <=> NADH + H+ + L-Sorbose (rxn09395; gapfilling)
Amylose <=> Glycogen (rxn09399; gapfilling)
2-Methylcitrate <=> Pyruvate + Succinate (rxn09402; gapfilling)
NADH + H+ + L-Glutamyl 5-phosphate <=> NAD + Phosphate + L-Glutamate5-semialdehyde (rxn09412; gapfilling)
Succinate + Ubiquinone-6 <=> Fumarate + Ubiquinol-6 (rxn09417; gapfilling)
Glycine + H+ + Lipoamide <=> CO2 + S-aminomethyldihydrolipoamide (rxn09499; gapfilling)
GDP-mannose + Man-beta1->4GlcNAc-beta1->4GlcNAc-PP-Dol <=> GDP + alpha-D-mannosyl-beta-D-mannosyl-diacylchitobiosyldiphosphodolichol (rxn09507; gapfilling)
NADH + H+ + Ubiquinone-6 <=> NAD + Ubiquinol-6 (rxn09523; gapfilling)
H2O + CoA <=> Adenosine 3-5-bisphosphate + 2 H+ + Phosphopantetheine (rxn09532; gapfilling)
H2O + 3',5'-Cyclic IMP <=> H+ + IMP (rxn09560; gapfilling)
H2O + 3',5'-Cyclic dAMP <=> H+ + dAMP (rxn09561; gapfilling)
2 H2O + 0.5 O2 + NH3 + Pyridoxal <=> 2 H2O2 + PM (rxn09566; gapfilling)
H+ + 3-Octaprenyl-4-hydroxybenzoate (5 repeating units) <=> CO2 + 2-Octaprenylphenol (5 repeating units) (rxn09569; gapfilling)
UTP + Mevalonic acid <=> UDP + H+ + 5-phosphomevalonate (rxn09614; gapfilling)
CTP + Mevalonic acid <=> H+ + CDP + 5-phosphomevalonate (rxn09616; gapfilling)
3 NADPH + 3 O2 + 2 H+ + Lanosterol <=> 4 H2O + 3 NADP + Formate + 4,4-dimethylcholesta-8,14,24-trienol (rxn09617; gapfilling)
NAD + zymosterol intermediate 1 <=> NADH + CO2 + zymosterol intermediate 2 (rxn09625; gapfilling)
H2O + NADP + Indoleacetaldehyde <=> NADPH + 2 H+ + Indoleacetate (rxn09882; gapfilling)
S-Adenosyl-L-methionine + Cytosine <=> S-Adenosyl-homocysteine + H+ + 5-Methylcytosine (rxn09888; gapfilling)
ATP + 2 Glycine <=> ADP + Phosphate + H+ + Glycylglycine (rxn09897; gapfilling)
Starch <=> Dextrin (rxn09952; gapfilling)
H2O + NAD + Decanal <=> NADH + 2 H+ + Decanoate (rxn09956; gapfilling)
H2O + NAD + undecanal <=> NADH + 2 H+ + undecanoate (rxn09957; gapfilling)
H2O + NAD + Dodecanal <=> NADH + 2 H+ + ddca (rxn09958; gapfilling)
H2O + NAD + Tridecanal <=> NADH + 2 H+ + Tridecanoate (rxn09959; gapfilling)
H2O + NAD + tetradecanal <=> NADH + 2 H+ + Myristic acid (rxn09960; gapfilling)

These steps belong to the pathway Other reactions. (part 3 of 10)